Pathway figure: Regulatory network of berberine biosynthesis
Paper: Integrated Transcriptome and Metabolome Analysis Reveals Differential Berberine Biosynthesis in Leaves and Stems of Phellodendron amurense Rupr. Plantlets. Wei Li, et al. Curr Issues Mol Biol. 2026 May;48(5). PMC13206598, F4

Caption: Regulatory network of berberine biosynthesis. Quadrilaterals and hexagons represent genes in the pathway of flavonoid biosynthesis and berberine biosynthesis, respectively, and circles represent transcription factors. The higher connectivity of transcription factors is indicated by the larger sizes and darker colors of circles
